Organism: Xanthomonas citri pv. citri (strain 306)

Sub-pathway: sulfite from sulfate
Step 1 of 3: Sulfate adenylyltransferase subunit 2, gene cysD (XAC3329), UniProt Q8PHD0, EC 2.7.7.4
  sulfate + ATP + H(+) = adenosine 5'-phosphosulfate + diphosphate [RHEA:18133]
  Function: With CysN forms the ATP sulfurylase (ATPS) that catalyzes the adenylation of sulfate producing adenosine 5'-phosphosulfate (APS) and diphosphate, the first enzymatic step in sulfur assimilation pathway. APS synthesis involves the formation of a high-energy phosphoric-sulfuric acid anhydride bond driven by GTP hydrolysis by CysN coupled to ATP hydrolysis by CysD.
  Evidence for the pathway: by sequence model
Step 3 of 3: Phosphoadenosine 5'-phosphosulfate reductase, gene cysH (XAC3332), UniProt Q8PHC7, EC 1.8.4.8
  [thioredoxin]-disulfide + sulfite + adenosine 3',5'-bisphosphate + 2 H(+) = [thioredoxin]-dithiol + 3'-phosphoadenylyl sulfate [RHEA:11724]
  Location: Cytoplasm
  Evidence for the pathway: by sequence model

Sub-pathway: hydrogen sulfide from sulfite (NADPH route)
Step 1 of 1: Sulfite reductase [NADPH] hemoprotein beta-component, gene cysI (XAC3331), UniProt Q8PHC8, EC 1.8.1.2
  hydrogen sulfide + 3 NADP(+) + 3 H2O = sulfite + 3 NADPH + 4 H(+) [RHEA:13801]
  Cofactors: siroheme, [4Fe-4S] cluster
  Evidence for the pathway: by sequence model

Pathway: hydrogen sulfide biosynthesis (sulfur metabolism) in Xanthomonas citri pv. citri (strain 306).
